A compound

## Properties
- Formula: C7H6Cl2O2
- Exact mass: 191.9745
- Mol weight: 193.02

## Reactions
- 4,6-Dichloro-3-methyl-cis-1,2-dihydroxycyclohexa-3,5-diene + NAD+ <=> this compound + NADH + H+ (R09213, EC 1.3.1.-)
- this compound + Oxygen <=> 3,5-Dichloro-2-methylmuconate (R09214, EC 1.13.11.-)

## Pathways
- Toluene degradation (map00623)
- Microbial metabolism in diverse environments (map01120)
- Degradation of aromatic compounds (map01220)

The compound described above: 4,6-Dichloro-3-methylcatechol
KEGG compound C18302

## Cross-references
- PubChem: 103061484
